Chorismate biosynthesis in Proteus mirabilis (strain HI4320)

Class: Metabolic intermediate biosynthesis

Sub-pathway: chorismate from D-erythrose 4-phosphate and phosphoenolpyruvate
Step 2 of 7: 3-dehydroquinate synthase, gene aroB (PMI3027), UniProt B4F0B1, EC 4.2.3.4
  7-phospho-2-dehydro-3-deoxy-D-arabino-heptonate = 3-dehydroquinate + phosphate [RHEA:21968]
  Cofactors: Co(2+), Zn(2+), NAD(+)
  Location: Cytoplasm
  Evidence for the pathway: by sequence model
Step 3 of 7: 3-dehydroquinate dehydratase, gene aroQ (PMI3629), UniProt B4EX28, EC 4.2.1.10
  3-dehydroquinate = 3-dehydroshikimate + H2O [RHEA:21096]
  Evidence for the pathway: by sequence model
Step 4 of 7: Shikimate dehydrogenase (NADP(+)), gene aroE (PMI3292), UniProt B4F1M1, EC 1.1.1.25
  shikimate + NADP(+) = 3-dehydroshikimate + NADPH + H(+) [RHEA:17737]
  Function: Involved in the biosynthesis of the chorismate, which leads to the biosynthesis of aromatic amino acids. Catalyzes the reversible NADPH linked reduction of 3-dehydroshikimate (DHSA) to yield shikimate (SA).
  Evidence for the pathway: by sequence model
Step 6 of 7: 3-phosphoshikimate 1-carboxyvinyltransferase, gene aroA (PMI0713), UniProt B4ET25, EC 2.5.1.19
  3-phosphoshikimate + phosphoenolpyruvate => 5-O-(1-carboxyvinyl)-3-phosphoshikimate + phosphate [RHEA:21256]
  Location: Cytoplasm
  Evidence for the pathway: by sequence model
Step 7 of 7: Chorismate synthase, gene aroC (PMI1802), UniProt B4EZG9, EC 4.2.3.5
  5-O-(1-carboxyvinyl)-3-phosphoshikimate = chorismate + phosphate [RHEA:21020]
  Cofactors: FMNH2
  Function: Catalyzes the anti-1,4-elimination of the C-3 phosphate and the C-6 proR hydrogen from 5-enolpyruvylshikimate-3-phosphate (EPSP) to yield chorismate, which is the branch point compound that serves as the starting substrate for the three terminal pathways of aromatic amino acid biosynthesis. This reaction introduces a second double bond into the aromatic ring system.
  Evidence for the pathway: by sequence model
